# cdaR regulon

Organism: Escherichia coli K-12 MG1655
Source: CoryneRegNet 7

Activated targets (9):
Operon starting at b3127
  - garP (b3127), galactarate/D-glucarate transporter GarP: experimental (RegulonDB)
  - garL (b3126), alpha-dehydro-beta-deoxy-D-glucarate aldolase: experimental (RegulonDB)
  - garR (b3125), tartronate semialdehyde reductase: experimental (RegulonDB)
  - garK (b3124), glycerate 2-kinase 1: experimental (RegulonDB)
- garD (b3128), galactarate dehydratase: experimental (RegulonDB)
Operon starting at b2789
  - gudP (b2789), galactarate/D-glucarate transporter GudP: experimental (RegulonDB)
  - gudX (b2788), glucarate dehydratase-related protein: experimental (RegulonDB)
  - gudD (b2787), D-glucarate dehydratase: experimental (RegulonDB)
- cdaR (b0162), DNA-binding transcriptional activator CdaR: experimental (RegulonDB)

Regulator gene: b0162, DNA-binding transcriptional activator CdaR
